Organism: Natranaerobius thermophilus (strain ATCC BAA-1301 / DSM 18059 / JW/NM-WN-LF)

Sub-pathway: CoA from (R)-pantothenate
Step 4 of 5: Phosphopantetheine adenylyltransferase, gene coaD (Nther_1349), UniProt B2A2L7, EC 2.7.7.3
  (R)-4'-phosphopantetheine + ATP + H(+) = 3'-dephospho-CoA + diphosphate [RHEA:19801]
  Cofactors: Mg(2+)
  Location: Cytoplasm
  Evidence for the pathway: by sequence model

Pathway: coenzyme A biosynthesis (cofactor biosynthesis) in Natranaerobius thermophilus (strain ATCC BAA-1301 / DSM 18059 / JW/NM-WN-LF).
